GTF2B
Type: protein
Organism: Homo sapiens
Identifier: Q00403
Protein name: Transcription initiation factor IIB

Curated causal relations that act on it:
- TFIID (complex: TAF4, TBP, TAF1, TAF6, TAF10, TAF5, TAF13, TAF11, TAF7, TAF12, TAF9, TAF3, TAF2, TAF8) up-regulates the activity of GTF2B by relocalization.
  Evidence (PMID 8990153; Homo sapiens): Early in PIC assembly, TFIIA can associate with and stabilize the TFIID–DNA or the TFIIB–TFIID–DNA complexes, allowing them to ward off the deleterious effects of inhibitory negative cofactors and enhance the stimulatory effects of transcriptional activators